Automatic matches of the figure's words to Homo sapiens gene names (unchecked): APP, ABO, ULK1, MTOR

Caption: Schematic diagram of this study. This schematic illustrates the dual-targeting strategy employed in this study to identify GPF from G. leucocarpa as a therapeutic candidate for AD. GPF concurrently inhibits Aβ fibrillization and enhances mitophagic degradation of pathogenic proteins in both cellular and C. elegans models of AD. Mechanistically, GPF promotes the clearance of Aβ fibrils and p-Tau by activating mitophagy through the AMPK/ULK1 and PI3K/AKT/mTOR signaling pathways
Paper: Gaultheria leucocarpa inhibits Aβ fibrillization and enhances mitophagy-mediated degradation of pathogenic proteins. Yue Zhang, et al. Neurotherapeutics. 2025 Oct;22(6). PMC12664514, F10
Pathway figure: This study
